Operon: ygjH
Organism: Escherichia coli K-12 MG1655
Source: RegulonDB 14.5
Location: 3220915-3221247, reverse strand
Promoter sequences: the transcription start is the capital letter

Genes in order:
1. ygjH (b3074): putative tRNA-binding protein YgjH

Transcription units:
- ygjH; activated by Nac. Weak evidence.
